Bmpr1a (bone morphogenetic protein receptor, type 1A)
Mus musculus, PhosphoSitePlus regulatory sites

Protein type: EC 2.7.11.30; KINASE; Kinase, protein; Membrane protein, integral; Protein kinase, Ser/Thr (receptor); Protein kinase, TKL
UniProt: P36895

Modified sites with a known effect (4):
- Y453 phosphorylation: TGGIVEEyQLPYYNM | domain PK_Tyr_Ser-Thr | function: molecular association, regulation | process: cell growth, induced; signaling pathway regulation | protein binding: BMPR2 (induced); TAB1 (disrupted) | note: regulation of BMP downstream pathways-Erk1/2 and Smad1 activation, regulates life span of osteoblasts (expansion) | PMID 22729085
- Y457 phosphorylation: VEEYQLPyYNMVPSD | domain PK_Tyr_Ser-Thr | function: molecular association, regulation | process: cell growth, induced; signaling pathway regulation | protein binding: BMPR2 (induced); TAB1 (disrupted) | note: regulation of BMP downstream pathways-Erk1/2 and Smad1 activation, regulates life span of osteoblasts (expansion) | PMID 22729085
- Y458 phosphorylation: EEYQLPYyNMVPSDP | domain PK_Tyr_Ser-Thr | function: molecular association, regulation | process: cell growth, induced; signaling pathway regulation | protein binding: BMPR2 (induced); TAB1 (disrupted) | note: regulation of BMP downstream pathways-Erk1/2 and Smad1 activation, regulates life span of osteoblasts (expansion) | PMID 22729085
- Y467 phosphorylation: MVPSDPSyEDMREVV | domain PK_Tyr_Ser-Thr | function: molecular association, regulation | process: cell growth, induced; signaling pathway regulation | protein binding: BMPR2 (induced); TAB1 (disrupted) | note: regulation of BMP downstream pathways-Erk1/2 and Smad1 activation, regulates life span of osteoblasts (expansion) | PMID 22729085
